EC 2.1.1.37: DNA (cytosine-5-)-methyltransferase (BRENDA) (part 5 of 6)
Reaction: S-adenosyl-L-methionine + DNA containing cytosine = S-adenosyl-L-homocysteine + DNA containing 5-methylcytosine

Protein in Drosophila melanogaster: isozymes Dnmt3a and Dnmt3b [Weyrich 2008]; studied in [Phalke 2009, Genenncher 2018]
Natural substrates and products in Drosophila melanogaster: DNA + S-adenosyl-L-methionine -> DNA containing 5-methylcytosine + S-adenosyl-L-homocysteine (the enzyme has distinct target sequences but no preferred methylation sites of promoters or other regulatory elements) [Weyrich 2008]; DNA + S-adenosyl-L-methionine -> DNA containing 5-methylcytosine + S-adenosyl-L-homocysteine [Phalke 2009]
Substrates and products in Drosophila melanogaster: DNA + S-adenosyl-L-methionine -> DNA containing 5-methylcytosine + S-adenosyl-L-homocysteine (substrate is genomic DNA of Drosophila melanogaster) [Weyrich 2008]; S-adenosyl-L-methionine + tRNAAspGUC -> S-adenosyl-L-homocysteine + tRNAAspGUC containing 5-methylcytosine [Genenncher 2018]; S-adenosyl-L-methionine + tRNAGlyGCC -> S-adenosyl-L-homocysteine + tRNAGlyGCC containing 5-methylcytosine [Genenncher 2018]; S-adenosyl-L-methionine + tRNAValAAC -> S-adenosyl-L-homocysteine + tRNAValAAC containing 5-methylcytosine [Genenncher 2018]
Cofactors in Drosophila melanogaster: S-adenosyl-L-methionine [Weyrich 2008, Phalke 2009]
Function in Drosophila melanogaster: physiological function (the DNA methylation by the enzyme has no regulatory function for gene expression in Drosophile melnogaster) [Weyrich 2008]; physiological function (DNMT2 controls retrotransposon silencing and telomere integrity in somatic cells, significant DNMT2-dependent DNA methylation occurs during early embryogenesis, overview) [Phalke 2009]; physiological function (mutations in two (cytosine-5) RNA methyltransferase Dnmt2 impact the accumulation of mobile element-derived sequences and DNA repeat integrity in Drosophila melanogaster. Loss of Dnmt2 function causes moderate effects under standard conditions, while heat shock exacerbates these effects. Dnmt2 mutants accumulate small RNA pathway substrate RNAs) [Genenncher 2018]
Localisation in Drosophila melanogaster: nucleus [Weyrich 2008]
Source tissue in Drosophila melanogaster: germ cell (male) [Weyrich 2008]; spermatid [Weyrich 2008]; spermatocyte (primary) [Weyrich 2008]; testis [Weyrich 2008]; embryo (early embryogenesis) [Phalke 2009]
Variants in Drosophila melanogaster: enzyme overexpression does not cause an altered phenotype [Weyrich 2008]; generation of a series of null mutations by remobilization of the EP(2)GE15695 element inserted 108 bp upstream of the Dnmt2 gene. EP(2)GE15695 does not affect the Dnmt2 gene. Dnmt2 null strains show stable loss of the subtelomeric clusters of defective Invader4 elements, phenotype, overview [Phalke 2009]
pH optimum in Drosophila melanogaster: 7.5 (assay at) [Weyrich 2008]
Temperature optimum in Drosophila melanogaster: 37 °C (assay at) [Weyrich 2008]
Cloning in Drosophila melanogaster: overexpression of Dnmt3a and Dnmt3b [Weyrich 2008]; DNMT2 controls retrotransposon silencing and 2R and 3R telomere integrity in somatic cells, overview [Phalke 2009]
Names used in Drosophila melanogaster: DNA (cytosine-5)-methyltransferase 3A [Weyrich 2008]; DNA (cytosine-5)-methyltransferase 3B [Weyrich 2008]; Dnmt3a [Weyrich 2008]; DNMT3B [Weyrich 2008]; cytosine-5 methyltransferase [Phalke 2009]; Dnmt2 [Phalke 2009, Genenncher 2018]

Protein in Haemophilus aegyptius: enzyme M.HaeIII [Rasko 2000]; haeIIIM (P20589) [Cohen 2005]
Natural substrates and products in Haemophilus aegyptius: enzyme induces DNA bending, a mechanism to establish specific interface between proteins and DNA. Enzymes recognizing a cytosine 3' to the target cytosine tend to induce greater bends than enzymes with guanine in this position [Rasko 2000]
Substrates and products in Haemophilus aegyptius: S-adenosyl-L-methionine + DNA -> S-adenosyl-L-homocysteine + DNA containing 5-methylcytosine [Rasko 2000, Cohen 2005]; S-adenosyl-L-methionine + unmethylated 30-mer DNA containing cytosine -> S-adenosyl-L-homocysteine + unmethylated 30-mer DNA containing 5-methylcytosine [Cohen 2005]
Inhibitors (-) in Haemophilus aegyptius: 5'-(3-aminopropylthio)-5'-deoxyadenosine [Cohen 2005]; 5'-(3-carboxypropylthio)-5'-deoxyadenosine [Cohen 2005]; S-(2'-deoxy-b -D-ribofuranosyladenosin-5'-yl)-L-homocysteine [Cohen 2005]; S-(N6-benzoyladenosin-5'-yl)-L-homocysteine [Cohen 2005]; S-adenosin-5'-yl-L-homocysteine methylamide [Cohen 2005]; S-adenosyl-L-homocysteine [Cohen 2005]; S-cytid-5'-yl-L-homocysteine [Cohen 2005]; S-inosin-5'-yl-L-homocysteine [Cohen 2005]
Ki in Haemophilus aegyptius: 0.000069 mM for S-adenosyl-L-homocysteine (pH 8.5, 37°C) [Cohen 2005]; 0.032 mM for S-(N6 -benzoyladenosin-5'-yl)-L-homocysteine (pH 8.5, 37°C) [Cohen 2005]; 0.037 mM for 5'-(3-aminopropylthio)-5'-deoxyadenosine (pH 8.5, 37°C) [Cohen 2005]; 0.069 mM for S-(2'-deoxy-b -D-ribofuranosyladenosin-5'-yl)-L-homocysteine (pH 8.5, 37°C) [Cohen 2005]; 0.23 mM for 5'-(3-carboxypropylthio)-5'-deoxyadenosine (pH 8.5, 37°C) [Cohen 2005]; 0.29 mM for S-adenosin-5'-yl-L-homocysteine methylamide (pH 8.5, 37°C) [Cohen 2005]
KM in Haemophilus aegyptius: 0.0000037 mM for unmethylated 30-mer DNA containing cytosine (pH 8.5, 37°C) [Cohen 2005]; 0.00028 mM for S-adenosyl-L-methionine (pH 8.5, 37°C) [Cohen 2005]
kcat in Haemophilus aegyptius: 0.0068 s-1 for S-adenosyl-L-methionine (pH 8.5, 37°C) [Cohen 2005]; 0.0068 s-1 for unmethylated 30-mer DNA containing cytosine (pH 8.5, 37°C) [Cohen 2005]
Names used in Haemophilus aegyptius: M.HhaIII [Cohen 2005]

Protein in Nicotiana tabacum: cv. Xanthi [Wada 2003]
Natural substrates and products in Nicotiana tabacum: S-adenosyl-L-methionine + DNA -> S-adenosyl-L-homocysteine + DNA containing 5-methylcytosine (NtDRM1 is a de novo cytosine methyltransferase which actively excludes CpG substrate) [Wada 2003]
Substrates and products in Nicotiana tabacum: S-adenosyl-L-methionine + CpG -> S-adenosyl-L-homocysteine + CpG containing 5-methylcytosine [Wada 2003]; S-adenosyl-L-methionine + CpNpG -> ? [Wada 2003]; S-adenosyl-L-methionine + CpNpN -> ? [Wada 2003]; S-adenosyl-L-methionine + DNA -> S-adenosyl-L-homocysteine + DNA containing 5-methylcytosine (poly(dI-dC) is a better substrate than poly(dG-dC), methylation activity toward unmethylated synthetic as well as native DNA. Activity with hemimethylated DNA is lower than that for unmethylated substrates. Methylation of about 70% of the cytosines in methylatable CpNpN and CpNpG sequences but only 10% in CpG. The enzyme non-selectively methylates any cytosines except in CpG, regardless of the adjacent nucleotide at both 5' and 3' ends) [Wada 2003]; S-adenosyl-L-methionine + hemimethylated CpG -> ? [Wada 2003]; S-adenosyl-L-methionine + poly(dG-dC) -> ? [Wada 2003]; S-adenosyl-L-methionine + poly(dI-dC) -> ? [Wada 2003]
KM in Nicotiana tabacum: 0.0000273 mM for unmethylated CpG (pH 7.0) [Wada 2003]; 0.000037 mM for hemimethylated CpG (pH 7.0) [Wada 2003]; 0.0000459 mM for CpNpN (pH 7.0) [Wada 2003]; 0.0000783 mM for CpNpG (pH 7.0) [Wada 2003]; 0.00258 mM for poly(dI-dC) (pH 7.0) [Wada 2003]; 0.00636 mM for poly(dG-dC) (pH 7.0) [Wada 2003]
Localisation in Nicotiana tabacum: nucleus (exclusively in) [Wada 2003]
Source tissue in Nicotiana tabacum: flower [Wada 2003]; leaf [Wada 2003]; root [Wada 2003]; stem [Wada 2003]; TBY-2 cell [Wada 2003]
Cloning in Nicotiana tabacum: expression in Sf9 cells [Wada 2003]
Names used in Nicotiana tabacum: Nt-DRM1 [Wada 2003]

Protein in Haemophilus haemolyticus: enzyme M.HhaI [Rasko 2000, O'Gara 1996]; studied in [Sharma 2005, Zhou 2009]
Natural substrates and products in Haemophilus haemolyticus: enzyme induces DNA bending, a mechanism to establish specific interface between proteins and DNA. Enzymes recognizing a cytosine 3' to the target cytosine tend to induce greater bends than enzymes with guanine in this position [Rasko 2000]; S-adenosyl-L-methionine + DNA -> S-adenosyl-L-homocysteine + DNA containing 5-methylcytosine [Sharma 2005]; DNA + S-adenosyl-L-methionine -> DNA containing 5-methylcytosine + S-adenosyl-L-homocysteine [Zhou 2009]
Substrates and products in Haemophilus haemolyticus: S-adenosyl-L-methionine + DNA -> S-adenosyl-L-homocysteine + DNA containing 5-methylcytosine [Rasko 2000, O'Gara 1996]; DNA + S-adenosyl-L-methionine -> DNA containing 5-methylcytosine + S-adenosyl-L-homocysteine (cytosine DNA methyltransferase M.HhaI modifies the internal cytosine within its cognate recognition site 5'-GCGC-3'. Binding of either unmethylated or hemimethylated cognate DNA to the cofactor-bound binary complex leads to dramatic changes in the 1H-15N correlation spectrum, analysis of hemimethylated and methylated, cognate and noncognate substrate binding , detailed overview) [Zhou 2009]; reorganization of an essential catalytic loop, residues 80-100, is regulated by sequence-specific protein-DNA interactions, DNA-dependent positioning of the catalytic loop [Zhou 2009]
Cofactors in Haemophilus haemolyticus: S-adenosyl-L-methionine (binding of either unmethylated or hemimethylated cognate DNA to the cofactor-bound binary complex leads to dramatic changes in the 1H-15N correlation spectrum) [Zhou 2009]
kcat in Haemophilus haemolyticus: 0.02 s-1 for S-adenosyl-L-methionine (mutant enzyme R106A, mutant enzyme N173A) [Sharma 2005]; 0.03 s-1 for S-adenosyl-L-methionine (mutant enzyme D73A, mutant enzyme M168A, mutant enzyme Q301A) [Sharma 2005]; 0.04 s-1 for S-adenosyl-L-methionine (mutant enzyme K111A, mutant enzyme V306A) [Sharma 2005]; 0.05 s-1 for S-adenosyl-L-methionine (wild-type enzyme, mutant enzyme D71A) [Sharma 2005]; 0.08 s-1 for S-adenosyl-L-methionine (mutant enzyme N39A) [Sharma 2005]
Variants in Haemophilus haemolyticus: D73A (25fold improvement in affinity to S-adenosyl-L-methionine) [Sharma 2005]; M168A (4fold enhancement in the ratio of turnover number/Km-value(DNA, mainly caused be change in Km)) [Sharma 2005]; N39A (4fold enhancement in the ratio of turnover number/Km-value(DNA)) [Sharma 2005]; Q301A (40fold decreased Km-ratio of turnover number/Km-value(DNA) and an 80fold increased Kd(DNA)-value) [Sharma 2005]; V282A (4fold improvement in catalytic turnover) [Sharma 2005]
Crystal structure in Haemophilus haemolyticus: crystal structures of HhaI methyltransferase complexed with cognate unmethylated or methylated DNA together with S-adenosyl-L-homocysteine [O'Gara 1996]
Names used in Haemophilus haemolyticus: M.HhaI [Sharma 2005, Zhou 2009]; DNA cytosine methyltransferase [Zhou 2009]

Protein in Bos taurus: studied in [Sano 1983]; DNMT1 (Q24K09) (female cows) [Lodde 2009]
Reaction and mechanism in Bos taurus: S-adenosyl-L-methionine + DNA containing cytosine = S-adenosyl-L-homocysteine + DNA containing 5-methylcytosine (random sequential mechanism) [Sano 1983]
Natural substrates and products in Bos taurus: DNA + S-adenosyl-L-methionine -> DNA containing 5-methylcytosine + S-adenosyl-L-homocysteine [Lodde 2009]
Substrates and products in Bos taurus: S-adenosyl-L-methionine + DNA -> S-adenosyl-L-homocysteine + DNA containing 5-methylcytosine [Sano 1983]; S-adenosyl-L-methionine + DNA -> S-adenosyl-L-homocysteine + DNA containing 5-methylcytosine (about 60% of the total methylation occurs in the 5'd(C-G)3' doublet. Single-stranded and hemi-methylated DNAs are methylated at an elevated rate) [Sano 1983]
Cofactors in Bos taurus: S-adenosyl-L-methionine [Lodde 2009]
Inhibitors (-) in Bos taurus: native DNA (non-competitive inhibitor against S-adenosyl-L-methionine) [Sano 1983]; S-adenosyl-L-ethionine (non-competitive inhibitor against DNA) [Sano 1983]
Function in Bos taurus: physiological function (Dnmt1 is involved in DNA methylation pattern regulation during the late stage oocyte differentiation, maturation and early embryonic development, overview) [Lodde 2009]
Localisation in Bos taurus: cytoplasm (during differentiation, Dnmt1 is retained in the cytoplasm in metaphase II stage oocytes and zygotes but enters the nuclei of 8-16 cell stage embryos) [Lodde 2009]; nucleus (during differentiation, Dnmt1 is retained in the cytoplasm in metaphase II stage oocytes and zygotes but enters the nuclei of 8-16 cell stage embryos) [Lodde 2009]
Source tissue in Bos taurus: thymus [Sano 1983]; immunohistochemic analysis [Lodde 2009]; oocyte (during differentiation, Dnmt1 is retained in the cytoplasm in metaphase II stage oocytes and zygotes but enters the nuclei of 8-16 cell stage embryos) [Lodde 2009]
Molecular weight in Bos taurus: 130000 Da (glycerol density gradient centrifugation) [Sano 1983]
Storage in Bos taurus: -20°C, enzyme loses activity within several weeks [Sano 1983]
Cloning in Bos taurus: expression analysis by RT-PCR [Lodde 2009]
Purification in Bos taurus: partial [Sano 1983]
Names used in Bos taurus: DNA methyltransferase-1 [Lodde 2009]; Dnmt1 [Lodde 2009]

Protein in Triticum aestivum: studied in [Theiss 1987]
Substrates and products in Triticum aestivum: S-adenosyl-L-methionine + DNA -> S-adenosyl-L-homocysteine + DNA containing 5-methylcytosine [Theiss 1987]; S-adenosyl-L-methionine + DNA -> S-adenosyl-L-homocysteine + DNA containing 5-methylcytosine (methylation of cytosine residues in double-stranded DNAs isolated from wheat, maize, calf thymus or bacteria. Single-stranded DNAs from all sources are methylated to only about one-fourth to one-third the degree of double-stranded substrate DNA. Synthetic polydeoxyribonucleotides of alternating base sequence, poly[d(G-C)]*poly[d(G-C)], poly[d(I-C)]*poly[d(I-C)], poly[d(A-C)]*poly[d(G-T)], are methylated to low but clearly measurable extent. Preference for endogenous, double-stranded DNA) [Theiss 1987]
Inhibitors (-) in Triticum aestivum: Ca2+ (above 1 mM) [Theiss 1987]; KCl (above 0.1 M, inhibition may be simply due to dissociation of the DNA-enzyme complex) [Theiss 1987]; NaCl (above 0.1 M, inhibition may be simply due to dissociation of the DNA-enzyme complex) [Theiss 1987]; S-adenosyl-L-ethionine (IC50: 0.05 mM) [Theiss 1987]; S-adenosyl-L-homocysteine (half-inhibition at 0.02 mM) [Theiss 1987]; spermidine (at millimolar concentrations) [Theiss 1987]; spermine (at millimolar concentrations) [Theiss 1987]
IC50 in Triticum aestivum: 0.05 mM for S-adenosyl-L-ethionine (IC50: 0.05 mM) [Theiss 1987]
KM in Triticum aestivum: 0.005-0.006 mM for S-adenosyl-L-methionine [Theiss 1987]
Localisation in Triticum aestivum: nucleus [Theiss 1987]
Source tissue in Triticum aestivum: embryo (germinating embryo) [Theiss 1987]
Molecular weight in Triticum aestivum: 50000-55000 Da (gel filtration, sucrose density gradient centrifugation) [Theiss 1987]
pH optimum in Triticum aestivum: 7.5-8 [Theiss 1987]
pH range in Triticum aestivum: 6-9 (about 50% of maximal activity at pH 6 and pH 9) [Theiss 1987]

Protein in Arabidopsis thaliana: CMT3 (Q94F88) [Singh 2008]; studied in [Wang 2016]
Natural substrates and products in Arabidopsis thaliana: DNA + S-adenosyl-L-methionine -> DNA containing 5-methylcytosine + S-adenosyl-L-homocysteine [Singh 2008]; DNA fragment RPS belongs to a group of middle repetitive, dispersed and hypermethylated homologues. Repetitiveness, however, is not a prerequisite for hypermethylation, as RPS transgenes are efficient methylation targets in Arabidopsis, which lacks any significant RPS homology [Singh 2008]
Substrates and products in Arabidopsis thaliana: DNA fragment RPS + S-adenosyl-L-methionine -> DNA fragment RPS containing 5-methylcytosine + S-adenosyl-L-homocysteine (RPS is a repetitive hypermethylated DNA fragment from Petunia hybrida. CG methylation, CNG methylation, and CNN methylation. MET1 maintains CG methylation, and DRM1/2 and CMT3 act redundantly to enforce non-CG methylation, unusual cooperative activity of all three DNA methyltransferases is therefore required for maintenance of both CG and non-CG methylation in RPS. Arabidopsis thaliana does not contain any RPS homologues. Methylation at the CCmTGG site also requires DRM1/2, MET1, and, to a lesser extent, CMT3) [Singh 2008]
Cofactors in Arabidopsis thaliana: S-adenosyl-L-methionine [Singh 2008]
Specific activity in Arabidopsis thaliana: CG methylation, CNG methylation, and CNN methylation rates, overview [Singh 2008]
Function in Arabidopsis thaliana: physiological function (identification of 14 C5-MTase genes in wild forms of Arabidopsis thaliana, located on the same chromosome. The promoters of most C5-MTase genes contain light-, heat-, cold-, and salt-induced cis-regulated elements) [Wang 2016]
Localisation in Arabidopsis thaliana: nucleus (gene sequences contain nuclear localization signals) [Wang 2016]
Variants in Arabidopsis thaliana: CG methylation is lost in a drm1/2/cmt3 mutant, and non-CG methylation is almost completely eliminated in a met1 mutant. Exceptional maintenance of methylation at a CCmTGG site in some epigenetic mutants, overview [Singh 2008]
Names used in Arabidopsis thaliana: CMT3 [Singh 2008]; DRM1/2 [Singh 2008]; MET1 [Singh 2008]; C5-MTase [Wang 2016]

Protein in Haemophilus parainfluenzae: enzyme M.HpaII [Rasko 2000]; studied in [Wang 2009]
Natural substrates and products in Haemophilus parainfluenzae: enzyme induces DNA bending, a mechanism to establish specific interface between proteins and DNA. Enzymes recognizing a cytosine 3' to the target cytosine tend to induce greater bends than enzymes with guanine in this position [Rasko 2000]; DNA + S-adenosyl-L-methionine -> DNA containing 5-methylcytosine + S-adenosyl-L-homocysteine [Wang 2009]
Substrates and products in Haemophilus parainfluenzae: S-adenosyl-L-methionine + DNA -> S-adenosyl-L-homocysteine + DNA containing 5-methylcytosine [Rasko 2000]; DNA + S-adenosyl-L-methionine -> DNA containing 5-methylcytosine + S-adenosyl-L-homocysteine (double-stranded DNA substrates with CpG site, overview) [Wang 2009]
Cofactors in Haemophilus parainfluenzae: S-adenosyl-L-methionine [Wang 2009]
Inhibitors (-) in Haemophilus parainfluenzae: 5-aza-2'-deoxycytidine [Wang 2009]; 6-thioguanine (incorporation of 6-thioguanine perturbs cytosine methylation at the CpG dinucleotide site by DNA methyltransferases in vitro and acts as a DNA demethylating agent in vivo. Presence of 6-thioguanine at the unmethylated CpG site abolished almost completely the methylation of its 5' adjacent cytosine by HpaII) [Wang 2009]
Function in Haemophilus parainfluenzae: physiological function (the enzyme activity is involved in the epigenetic pathway of gene regulation) [Wang 2009]
Thermal stability in Haemophilus parainfluenzae: 65 °C (20 min, inactivation) [Wang 2009]
Names used in Haemophilus parainfluenzae: HpaII [Wang 2009]

Protein in Gadus morhua: D7PGD0, D7PGD1, D7PGD2 [Giannetto 2013]
Expression in Gadus morhua: Dnmt3a mRNA levels are comparable between the two photoperiod groups during the first week of treatment but after 30 and 120 days of exposure to continuous light, fish from the constant illumination group express Dnmt3a at 1.3- and 1.7fold higher levels than their natural photoperiod conditions counterparts [Giannetto 2013]; up-regulated (Dnmt1 transcript levels show a significant increase in fast muscle of juvenile cod from the continuous light group at several time points. Transcript levels are 2fold higher at 120 days, by which point photoperiod conditions between the two light groups have become identical) [Giannetto 2013]
Source tissue in Gadus morhua: germ cell (abundant expression) [Giannetto 2013]; gonad (prominent expression) [Giannetto 2013]; ubiquitously expressed in all tissues examined [Giannetto 2013]; ovary (transcript levels are higher in ovary than in any other tissue) [Giannetto 2013]
Names used in Gadus morhua: DNA (cytosine-5)-methyltransferase 2 [Giannetto 2013]; DNA (cytosine-5)-methyltransferase 3A [Giannetto 2013]; Dnmt1 [Giannetto 2013]; Dnmt2 [Giannetto 2013]; Dnmt3a [Giannetto 2013]

Protein in Geobacillus stearothermophilus: phi-bsshIIM (Q60171) (H3) [Schumann 1996]; phi-bsshIIM (Q60171) (enzyme M.BssHII expressed as two isoforms: isoform I and isoform II) [Sethmann 1999]
Substrates and products in Geobacillus stearothermophilus: S-adenosyl-L-methionine + DNA -> S-adenosyl-L-homocysteine + DNA containing 5-methylcytosine [Schumann 1996, Sethmann 1999]; S-adenosyl-L-methionine + DNA -> S-adenosyl-L-homocysteine + DNA containing 5-methylcytosine (methylation targets of M.BssHII: ACGCGT/CCGCGG MluI/SacII, PuGCGCPy HaeII, PuCCGGPy Cfr10I and GCGCGC BssHII) [Schumann 1996]
Subunits in Geobacillus stearothermophilus: x * 59000, isoform II, SDS-PAGE [Sethmann 1999]; x * 66000, isoform I, SDS-PAGE [Sethmann 1999]
Molecular weight in Geobacillus stearothermophilus: 59000 Da (x * 59000, isoform II, SDS-PAGE) [Sethmann 1999]; 66000 Da (x * 66000, isoform I, SDS-PAGE) [Sethmann 1999]
Cloning in Geobacillus stearothermophilus: expression in Escherichia coli and Bacillus stearothermophilus, expressed as N-terminal fusion at ATC149-151 or ATG344-345 to histidine taggs [Sethmann 1999]
Purification in Geobacillus stearothermophilus: expressed as N-terminal fusion at ATC149-151 or ATG344-345 to histidine taggs [Sethmann 1999]
Names used in Geobacillus stearothermophilus: M.BssHII [Schumann 1996]

Protein in Entamoeba histolytica: studied in [Tovy 2010, Schulz 2012]
Natural substrates and products in Entamoeba histolytica: using a yeast two-hybrid screen enolase (EC 4.2.1.11) is identified as a Dnmt2-binding protein, acting as a Dnmt2 inhibitor [Tovy 2010]; tRNA binding studies show that EhMeth interacts with a RNA substrate only containing 17 nucleotides of the tRNA anticodon stem-loop (including the substrate cytosine C38), but requires a full-length tRNA for stable complex formation [Schulz 2012]
Substrates and products in Entamoeba histolytica: DNA + S-adenosyl-L-methionine -> DNA containing 5-methylcytosine + S-adenosyl-L-homocysteine [Schulz 2012]
Cofactors in Entamoeba histolytica: S-adenosyl-L-methionine [Schulz 2012]
Inhibitors (-) in Entamoeba histolytica: enolase [Tovy 2010]
Source tissue in Entamoeba histolytica: trophozoite [Tovy 2010]
Crystal structure in Entamoeba histolytica: crystal structure of the cytosine-5-methyltransferase EhMeth at a resolution of 2.15 A is presented in complex with its reaction product S-adenosyl-L-homocysteine. In contrast to the human DNMT2 structure, the active site loop (residues 80-100) of EhMeth is well defined and clearly forms an alpha-helix [Schulz 2012]
Cloning in Entamoeba histolytica: expressed in Escherichia coli [Schulz 2012]
Names used in Entamoeba histolytica: Dnmt2 [Tovy 2010, Schulz 2012]; EhMeth [Schulz 2012]

Protein in Patiria pectinifera: DNMT1 (J9VCT6), DNMT3 (J9VDH5) [Fujihara 2012]
Substrates and products in Patiria pectinifera: plasmid pSDTV28 + S-adenosyl-L-methionine -> plasmid pSDTV28 containing 5-methylcytosine + S-adenosyl-L-homocysteine [Fujihara 2012]
Source tissue in Patiria pectinifera: mRNA levels in tissues other than ovary and oocyte are very low [Fujihara 2012]; oocyte (mRNA is found in ovary and oocyte) [Fujihara 2012]; ovary (mRNA is found in ovary and oocyte) [Fujihara 2012]; ovary (mRNA is found only in the ovary) [Fujihara 2012]
Subunits in Patiria pectinifera: x * 190000, SDS-PAGE [Fujihara 2012]
Molecular weight in Patiria pectinifera: 190000 Da (x * 190000, SDS-PAGE) [Fujihara 2012]
Cloning in Patiria pectinifera: expression in insect cell [Fujihara 2012]
Names used in Patiria pectinifera: Dnmt1 [Fujihara 2012]; Dnmt3 [Fujihara 2012]

Protein in Salmonella enterica: serovar Infantis [Timar 2008]
Natural substrates and products in Salmonella enterica: DNA + S-adenosyl-L-methionine -> DNA containing 5-methylcytosine + S-adenosyl-L-homocysteine (SinI DNA methyltransferase, a component of the SinI restriction-modification system, recognizes the sequence GG(A/T)CC and methylates the inner cytosine to produce 5-methylcytosine) [Timar 2008]
Substrates and products in Salmonella enterica: DNA + S-adenosyl-L-methionine -> DNA containing 5-methylcytosine + S-adenosyl-L-homocysteine (SinI DNA methyltransferase, a component of the SinI restriction-modification system, recognizes the sequence GG(A/T)CC and methylates the inner cytosine to produce 5-methylcytosine, molecular mechanism of substrate recognition, overview) [Timar 2008]
Cofactors in Salmonella enterica: S-adenosyl-L-methionine [Timar 2008]
Variants in Salmonella enterica: A34V/K44Q/M66T/L214S/Y229H (isolation of a relaxed-specificity mutant of the enzyme also methylates, at a lower rate, GG(G/C)CC sites) [Timar 2008]; L214S/Y229H (isolation of a relaxed-specificity mutant of the enzyme also methylates, at a lower rate, GG(G/C)CC sites) [Timar 2008]; N172S (isolation of a relaxed-specificity mutant of the enzyme also methylates, at a lower rate, GG(G/C)CC sites, the mutant enzyme displays enhanced protection of the cell DNA against the Sau96I endonuclease. The protection is not sufficient to support long-term survival in the presence of the inducer, which is consistent with incomplete methylation of GG(G/C)CC sites in plasmid DNA purified from the mutant) [Timar 2008]; V173L (isolation of a relaxed-specificity mutant of the enzyme also methylates, at a lower rate, GG(G/C)CC sites, the mutant enzyme displays enhanced protection of the cell DNA against the Sau96I endonuclease. The protection is not sufficient to support long-term survival in the presence of the inducer, which is consistent with incomplete methylation of GG(G/C)CC sites in plasmid DNA purified from the mutant) [Timar 2008]
Cloning in Salmonella enterica: expression of wild-type and mutant enzymes in Escherichia coli [Timar 2008]
Names used in Salmonella enterica: SinI DNA methyltransferase [Timar 2008]

Protein in Chlamydomonas reinhardtii: DMT1 (Q76DK3) [Nishiyama 2004]
Natural substrates and products in Chlamydomonas reinhardtii: S-adenosyl-L-methionine + DNA -> S-adenosyl-L-homocysteine + DNA containing 5-methylcytosine (nonselective cytosine methylation activity. Chloroplast DNA methylation by DMT1 is one of the factors influencing maternal inheritance of chloroplast genes) [Nishiyama 2004]
Substrates and products in Chlamydomonas reinhardtii: S-adenosyl-L-methionine + DNA -> S-adenosyl-L-homocysteine + DNA containing 5-methylcytosine (nonselective cytosine methylation activity) [Nishiyama 2004]
Localisation in Chlamydomonas reinhardtii: chloroplast [Nishiyama 2004]
Subunits in Chlamydomonas reinhardtii: x * 150000, SDS-PAGE [Nishiyama 2004]
Molecular weight in Chlamydomonas reinhardtii: 150000 Da (x * 150000, SDS-PAGE) [Nishiyama 2004]
Cloning in Chlamydomonas reinhardtii: expression in Sf9 cells [Nishiyama 2004]
Purification in Chlamydomonas reinhardtii: partial [Nishiyama 2004]
Names used in Chlamydomonas reinhardtii: DMT1 [Nishiyama 2004]

References:
[Sano 1983] Sano, H.; Noguchi, H.; Sager, R. Characterization of DNA methyltransferase from bovine thymus cells (1983), Eur. J. Biochem., 135, 181-185.
[Theiss 1987] Theiss, G.; Schleicher, R.; Schimpff-Weiland, G.; Follmann, H. DNA methylation in wheat. Purification and properties of DNA methyltransferase (1987), Eur. J. Biochem., 167, 89-96.
[Schumann 1996] Schumann, J.; Walter, J.; Willert, J.; Wild, C.; Koch, D.; Trautner, T.A. M.BssHII, a multispecific cytosine-C5-DNA-methyltransferase with unusual target recognizing properties (1996), J. Mol. Biol., 257, 949-959.
[Rasko 2000] Rasko, T.; Finta, C.; Kiss, A. DNA bending induced by DNA (cytosine-5) methyltransferases (2000), Nucleic Acids Res., 28, 3083-3091.
[Sethmann 1999] Sethmann, S.; Ceglowski, P.; Willert, J.; Iwanicka-Nowicka, R.; Trautner, T.A.; Walter, J. M.(f)BssHII, a novel cytosine-C5-DNA-methyltransferase with target-recognizing domains at separated locations of the enzyme (1999), EMBO J., 18, 3502-3508.
[O'Gara 1996] O'Gara, M.; Klimasauskas, S.; Roberts, R.J.; Cheng, X. Enzymic C5-cytosine methylation of DNA: mechanistic implications of new crystal structures for HhaI methyltransferase-DNA-AdoHcy complexes (1996), J. Mol. Biol., 261, 634-645.
[Nishiyama 2004] Nishiyama, R.; Wada, Y.; Mibu, M.; Yamaguchi, Y.; Shimogawara, K.; Sano, H. Role of a nonselective de novo DNA methyltransferase in maternal inheritance of chloroplast genes in the green alga, Chlamydomonas reinhardtii (2004), Genetics, 168, 809-816.
[Wada 2003] Wada, Y.; Ohya, H.; Yamaguchi, Y.; Koizumi, N.; Sano, H. Preferential de novo methylation of cytosine residues in non-CpG sequences by a domains rearranged DNA methyltransferase from tobacco plants (2003), J. Biol. Chem., 278, 42386-42393.
[Sharma 2005] Sharma, V.; Youngblood, B.; Reich, N. Residues distal from the active site that alter enzyme function in M.HhaI DNA cytosine methyltransferase (2005), J. Biomol. Struct. Dyn., 22, 533-543.
[Cohen 2005] Cohen, H.M.; Griffiths, A.D.; Tawfik, D.S.; Loakes, D. Determinants of cofactor binding to DNA methyltransferases: insights from a systematic series of structural variants of S-adenosylhomocysteine (2005), Org. Biomol. Chem., 3, 152-161.
[Weyrich 2008] Weyrich, A.; Tang, X.; Xu, G.; Schrattenholz, A.; Hunzinger, C.; Hennig, W. Mammalian DNMTs in the male germ line DNA of Drosophila (2008), Biochem. Cell Biol., 86, 380-385.
[Wang 2009] Wang, H.; Wang, Y. 6-Thioguanine perturbs cytosine methylation at the CpG dinucleotide site by DNA methyltransferases in vitro and acts as a DNA demethylating agent in vivo (2009), Biochemistry, 48, 2290-2299.
[Zhou 2009] Zhou, H.; Purdy, M.M.; Dahlquist, F.W.; Reich, N.O. The recognition pathway for the DNA cytosine methyltransferase M.HhaI (2009), Biochemistry, 48, 7807-7816.
[Lodde 2009] Lodde, V.; Modina, S.C.; Franciosi, F.; Zuccari, E.; Tessaro, I.; Luciano, A.M. Localization of DNA methyltransferase-1 during oocyte differentiation, in vitro maturation and early embryonic development in cow (2009), Eur. J. Histochem., 53, 199-208.
[Timar 2008] Timar, E.; Venetianer, P.; Kiss, A. In vivo DNA protection by relaxed-specificity SinI DNA methyltransferase variants (2008), J. Bacteriol., 190, 8003-8008.
[Phalke 2009] Phalke, S.; Nickel, O.; Walluscheck, D.; Hortig, F.; Onorati, M.C.; Reuter, G. Retrotransposon silencing and telomere integrity in somatic cells of Drosophila depends on the cytosine-5 methyltransferase DNMT2 (2009), Nat. Genet., 41, 696-702.
[Singh 2008] Singh, A.; Zubko, E.; Meyer, P. Cooperative activity of DNA methyltransferases for maintenance of symmetrical and non-symmetrical cytosine methylation in Arabidopsis thaliana (2008), Plant J., 56, 814-823.
[Tovy 2010] Tovy, A.; Siman Tov, R.; Gaentzsch, R.; Helm, M.; Ankri, S. A new nuclear function of the Entamoeba histolytica glycolytic enzyme enolase: the metabolic regulation of cytosine-5 methyltransferase 2 (Dnmt2) activity (2010), PLoS Pathog., 6, e1000775.
[Schulz 2012] Schulz, E.C.; Roth, H.M.; Ankri, S.; Ficner, R. Structure Analysis of Entamoeba histolytica DNMT2 (EhMeth) (2012), PLoS ONE, 7, e38728.
[Fujihara 2012] Fujihara, Y.; Miyasako, H.; Kato, K.; Hayashi, T.; Toraya, T. Molecular cloning, expression, and characterization of starfish DNA (cytosine-5)-methyltransferases (2012), Biosci. Biotechnol. Biochem., 76, 1661-1671.
[Giannetto 2013] Giannetto, A.; Nagasawa, K.; Fasulo, S.; Fernandes, J.M. Influence of photoperiod on expression of DNA (cytosine-5) methyltransferases in Atlantic cod (2013), Gene, 519, 222-230.
[Genenncher 2018] Genenncher, B.; Durdevic, Z.; Hanna, K.; Zinkl, D.; Mobin, M.B.; Senturk, N.; Da Silva, B.; Legrand, C.; Carre, C.; Lyko, F.; Schaefer, M. Mutations in cytosine-5 tRNA methyltransferases impact mobile element expression and genome stability at specific DNA repeats (2018), Cell Rep., 22, 1861-1874 .
[Wang 2016] Wang, P.; Gao, C.; Bian, X.; Zhao, S.; Zhao, C.; Xia, H.; Song, H.; Hou, L.; Wan, S.; Wang, X. Genome-wide identification and comparative analysis of cytosine-5 DNA methyltransferase and demethylase families in wild and cultivated peanut (2016), Front. Plant Sci., 7, 7 .